miR-181b and miR-146a induced in CAFs are involved in the regulation of the NFKB signaling pathway
MicroRNA regulation in cancer-associated fibroblasts. Olga Aprelikova, et al. Cancer Immunol Immunother. ;61(2):231-237. PMC3704172, F3

miR-181b and miR-146a induced in CAFs are involved in the regulation of the NF-kB signaling pathway.

Automatic matches of the figure's words to Homo sapiens gene names (unchecked): STAT3, TRAF6, IRAK1
